RETSAT (Homo sapiens): relations recorded in KEGG
The pairs below are inferred automatically from reactions and complexes. Any citations are for those, not for the pair itself.

RETSAT catalyses a step that follows the step catalysed by ACAD8; ACADM; ACADS; ACADSB; ACOX2; AKR1D1; CHDH; CYP17A1; CYP21A2; DEGS1; FADS2; SCD5; SCLY; SDHA.
RETSAT catalyses a step that precedes the step catalysed by ACAD8; ACADM; ACADS; ACADSB; ACOX2; AKR1D1; CHDH; CYP17A1; CYP21A2; DEGS1; FADS2; SCD5; SCLY; SDHA.